Category: igf
Organism: Homo sapiens
Source: Almen2009, functional category of intercellular communication
Parent category: receptor

Members (2):
IGF1R, INSRR